# CYSLTR2, cysteinyl leukotriene receptor 2 (Homo sapiens)

Lipid-related gene in the LIPID MAPS Proteome Database (LMP002474). Gene ID 57105. UniProt Q5KU17.

Synonyms: CYSLT2; CYSLT2R; HG57; HPN321; KPG_011; hGPCR21
Map Location: 13q14.2
Summary: The cysteinyl leukotrienes LTC4, LTD4, and LTE4 are important mediators of human bronchial asthma. Pharmacologic studies have determined that cysteinyl leukotrienes activate at least 2 receptors, the protein encoded by this gene and CYSLTR1. This encoded receptor is a member of the superfamily of G protein-coupled receptors. It seems to play a major role in endocrine and cardiovascular systems. [provided by RefSeq, Jul 2008]
KEGG pathways: Calcium signaling pathway
Reactome pathways: GPCR ligand binding; Leukotriene receptors
GO function: cysteinyl leukotriene receptor activity (IEA)
GO process: positive regulation of angiogenesis (IEA); positive regulation of cell death (IEA); positive regulation of ERK1 and ERK2 cascade (IEA)
GO component: integral component of membrane (IEA)
Domains: Cysteinyl leukotriene receptor; Cysteinyl leukotriene receptor 2; G protein-coupled receptor, rhodopsin-like; GPCR, rhodopsin-like, 7TM